Text mining of the figure suggests these Homo sapiens genes: AGXT, COP1, TNFSF14

Caption: A simplified view of the phytochrome-mediated photomorphogenesis in A. thaliana. For simplicity, we use PIF3 as a representative of PIFs, HY5 as a representative of the master transcription factors of photomorphogenesis, and SPA1 as a representative of the SPA proteins. In the dark (left panel), phytochromes are biosynthesized as the inactive Pr forms, staying in the cytoplasm. Meanwhile, PIF3 proteins accumulate in the nucleus and regulate the expression of genes to prevent photomorphogenesis (shown as a blue T bar) by promoting skotomorphogenesis (shown as a red arrow). In addition, the COP1-SPA1 complex constantly degrade the expressed HY5 proteins via the ubiquitin 26S proteasome pathway to prevent photomorphogenesis (shown as a dotted black arrow). In the light (right panel), the photoactivated Pfr forms of phytochromes translocate into the nucleus (in the case of phyA, FHY1 and FHL are the facilitators for the import), where they can interact with downstream signaling components. They inactivate PIF3 by inducing protein degradation and the COP1-SPA1 complex by inducing its dissociation and subsequent nuclear exclusion of COP1, which all contribute to the accumulation of the master transcription factors for photomorphogenesis, such as HY5. Finally, HY5 induces the expression of light-responsive genes for photomorphogenic development. Movements of proteins are also shown as dotted arrows.
Paper: Plant Phytochromes and their Phosphorylation. Quyen T. N. Hoang, et al. Int J Mol Sci. 2019 Jul;20(14):3450. PMC6678601, Figure 2
Pathway figure: A simplified view of the phytochrome-mediated photomorphogenesis in A
